Ortholog: nuclear pore complex protein Nup210
KEGG ortholog K14314
Symbol: NUP210, GP210

## Pathways
  Nucleocytoplasmic transport (map03013)
  Amyotrophic lateral sclerosis (map05014)

## Diseases
  Spermatogenic failure (H01282)

## Functional classification
  KEGG Orthology (KO) > Brite Hierarchies > Protein families: genetic information processing > Messenger RNA biogenesis
  Messenger RNA biogenesis > Eukaryotic type > mRNA surveillance and transport factors > Transport factors > Nuclear pore complex

## Genes in model organisms
  Homo sapiens (human): NUP210, NUP210L
  Mus musculus (house mouse): Nup210, Nup210l
  Drosophila melanogaster (fruit fly): Gp210
  Caenorhabditis elegans (nematode): npp-12
  Arabidopsis thaliana (thale cress): EMB3012
  Rattus norvegicus (rat): Nup210l, Nup210
  Danio rerio (zebrafish): nup210
  Oryza sativa japonica (Japanese rice): 4347873

## Cross-references
  GO: 0017056
  TC: 1.I.1.1

## References
  Stavru F et al. Nuclear pore complex assembly and maintenance in POM121- and gp210-deficient cells. J Cell Biol 173:477-83 (2006) doi:10.1083/jcb.200601002
  Cohen M et al. Nuclear pore protein gp210 is essential for viability in HeLa cells and Caenorhabditis elegans. Mol Biol Cell 14:4230-7 (2003) doi:10.1091/mbc.E03-04-0260
  Olsson M et al. cDNA cloning and embryonic expression of mouse nuclear pore membrane glycoprotein 210 mRNA. Kidney Int 56:827-38 (1999) doi:10.1046/j.1523-1755.1999.00618.x
